Pathway figure: Proposed mechanism by which vitamin C counteracts BPA-induced embryotoxicity
Paper: Vitamin C Alleviates BPA Embryotoxicity by Attenuating
Oxidative Stress and DNA Damage-Mediated Apoptosis via Modulation
of the ATM/Chk2/p53 Pathway. Fei Ren, et al. J Agric Food Chem. 2026 Mar 31;74(14). PMC13088246, F6
Automatic matches of the figure's words to Homo sapiens gene names (unchecked): DST, ATM, CSE1L, CTNND1, BCAR1, BCL2, BBC3, BAX, TP53, TP63, TP73, CHEK2

Caption: Proposed mechanism by which vitamin C counteracts BPA-induced embryotoxicity. BPA exposure induces oxidative stress and DNA damage, which is accompanied by activation of the ATM/Chk2/p53 signaling cascade and subsequent apoptosis, ultimately resulting in developmental malformations. Vitamin C acts by scavenging ROS, restoring antioxidant defenses, limiting DNA damage, and thereby dampening pathway activation and apoptosis
